LYZ: innate immunity interactions
Curated in InnateDB. Organism: Homo sapiens.

LYZ interacts with MYB (transcriptional regulation; LYZ dna). electrophoretic mobility supershift assay, epithelial cell, lung cancer cell line, PMID 20524209; chromatin immunoprecipitation assay, epithelial cell, lung cancer cell line, PMID 20524209